# Arimoclomol (USAN)
KEGG drug D11374

Properties:
Formula: C14H20ClN3O3
Exact mass: 313.1193
Mol weight: 313.78

Efficacy:
Protein synthesis stimulant

Classification:
Anatomical Therapeutic Chemical (ATC) classification > N NERVOUS SYSTEM > N07 OTHER NERVOUS SYSTEM DRUGS > N07X OTHER NERVOUS SYSTEM DRUGS > N07XX Other nervous system drugs > N07XX17 Arimoclomol

Comment:
Treatment of Niemann Pick disease, type C
ATC code: N07XX17
Chemical structure group: DG03022
Product (DG03022): D11493<US>

Cross-references:
CAS: 289893-25-0
PubChem: 384585352
